iAM_Pv461: Glycine and Serine Metabolism
Organism: Plasmodium vivax Sal-1
3 reactions and 9 genes.
The model file names no subsystems; reactions are grouped by the subsystem or pathway that their identifiers have in BiGG, VMH, KEGG or MetaCyc, so a group may be only a fragment of its pathway.

- L-Serine + 5,6,7,8-Tetrahydrofolate <-> Glycine + H2O + 5,10-Methylenetetrahydrofolate in the cytosol. Glycine hydroxymethyltransferase, reversible (EC 2.1.2.1), encoded by PVX_100730 or PVX_117660. Rhea 15481, 15483; KEGG R00945; MetaNetX MNXR100142.
- ATP + (R)-Glycerate -> D-Glycerate 2-phosphate + ADP + H+ in the cytosol. Glycerate kinase (EC 2.7.1.31, 2.7.1.165), encoded by PVX_083470. Rhea 27380, 27378; KEGG R08572; MetaNetX MNXR100329.
- Glycine + NAD+ + 5,6,7,8-Tetrahydrofolate -> CO2 + 5,10-Methylenetetrahydrofolate + NADH + Ammonium in the mitochondria. Glycine cleavage system  mitochondrial (EC 1.4.4.2, 1.8.1.4, 2.1.2.10), encoded by (PVX_092250 and PVX_100555 and (PVX_115235 or PVX_117870)) or (PVX_085005 or PVX_085625). Rhea 27760, 27759; KEGG R01221; MetaNetX MNXR100330.